Relations of Homo sapiens ATM in Comparative Toxicogenomics Database, through Pathway Commons
This database curates links between chemicals and genes. Its gene-to-gene pairs are inferred by rule, often only because both genes are linked to the same chemical, so the cited papers may not show a direct effect.

ATM changes the state of AKT1 [PMID 30296409]; CASP3 [PMID 21184746]; CASP7 [PMID 21184746]; CHEK1 [PMID 10859164, 11390642, 11865061, 11896572, 12110582, 12545175 and 192 more]; CHEK2 [PMID 9836640, 10097108, 10435585, 10744722, 10973490, 11025670 and 207 more]; GSK3B [PMID 30296409]; H2AX [PMID 9488723, 10477747, 10734083, 10959836, 11571274, 11934988 and 260 more]; NBN [PMID 10608806, 10766245, 10802669, 10839544, 10839545, 12433983 and 69 more]; SMC1A [PMID 11877376, 11877377, 12447382, 12607003, 12607005, 14695167 and 52 more]; TP53 [PMID 1406679, 8327466, 9363941, 9372954, 9733514, 9733515 and 476 more].
ATM controls consumption of Lasiocarpine [PMID 15177039, 37451322]; aflatoxin B1 [PMID 15177039, 37451322].
ATM controls expression of CDKN1A [PMID 11507245]; CHEK2 [PMID 21184746]; COX4I1 [PMID 29660402]; CXCL2 [PMID 37483094]; CXCL8 [PMID 37483094]; FANCD2 [PMID 37483094]; FANCI [PMID 37483094]; H2AX [PMID 17991895, 23272087]; MICA [PMID 23445485]; MTOR [PMID 21184746]; TP53 [PMID 11507245, 15177039]; TRIM28 [PMID 25977998]; ULBP2 [PMID 23445485]; ZEB1 [PMID 31212022].
ATM has its expression controlled by BRCA1; CFTR [PMID 33206642]; CYP3A4 [PMID 33884520]; E2F1; ESR1 [PMID 30720231]; MIRLET7G [PMID 25972194]; MUS81 [PMID 28318385]; MYC [PMID 25933419]; PARG [PMID 22266578]; RBBP8; SELENOH [PMID 25336634]; TP53 [PMID 36634904]; TP63 [PMID 20663147].
ATM has its state changed by ABCB1 [PMID 15861398, 22832221]; ABCG2 [PMID 19232821, 22832221]; AKR1B1 [PMID 22832221, 37257577]; AKR1C3 [PMID 21910479, 30296409]; AKR7A2 [PMID 21910479, 30296409]; ALB [PMID 11961005, 30296409]; ALOX5 [PMID 10698703, 30296409]; AOC3 [PMID 16081681, 30296409]; APOBEC3B [PMID 34998823]; APP [PMID 12192006, 24276282, 30296409]; AQP7 [PMID 11972053, 32406909]; AQP9 [PMID 11972053, 19341753, 32406909]; AS3MT [PMID 28537708, 32406909]; ATG5 [PMID 22226932]; ATP7A [PMID 29058724, 30296409]; CAT [PMID 7491977, 9825118, 11297530, 11641398, 18930813, 19231354 and 7 more]; CSF2 [PMID 30296409, 37871686]; CTSL [PMID 23968587, 32406909]; CYP1A1 [PMID 25061110, 30296409]; CYP1A2 [PMID 25061110, 30296409]; CYP2C9 [PMID 25061110, 30296409]; CYP2D6 [PMID 25061110, 30296409]; CYP2E1 [PMID 25061110, 30296409]; CYP3A4 [PMID 25061110, 30296409]; CYP4A11 [PMID 25061110, 30296409].
ATM has its state changed by DCXR [PMID 28595002, 30296409]; GPX1 [PMID 8824885, 30296409]; GSTO1 [PMID 16930657, 32406909]; HTN3 [PMID 18975018, 30296409]; IAPP [PMID 23793354, 30296409]; IFNG [PMID 24518246, 30296409]; IGF1 [PMID 22843358, 30296409]; IL13 [PMID 24518246, 30296409]; IL1B [PMID 10802230, 30296409]; INS [PMID 22031853, 30296409]; MIR630 [PMID 20145152]; NQO1 [PMID 9343371, 15044633, 30296409]; PNP [PMID 12928150, 19248796, 32406909]; POR [PMID 20561902, 21215309, 25061110, 27558805, 29058724, 30296409]; PRDX1 [PMID 30296409]; PRKCD [PMID 25523949, 30296409]; PRNP [PMID 17112476, 30296409]; PTK2 [PMID 12393500]; SELENOH [PMID 25336634]; SIRT6 [PMID 30296409, 36356655]; SLC22A4 [PMID 22832221, 37453608]; SLC22A5 [PMID 22832221, 37453608]; SLC29A4 [PMID 22832221, 37453608]; SLC31A1 [PMID 21191146, 25594011]; SLC45A4 [PMID 29058724, 30296409].
ATM has its state changed by SLC9A1 [PMID 22832221]; SLCO1B1 [PMID 16479312, 32406909]; SNCA [PMID 30296409]; SOD1 [PMID 8824885, 30296409]; SOD2 [PMID 10464329, 11297530, 12538496, 16162655, 16910777, 18930813 and 5 more]; TNF [PMID 7534305, 9374527, 10802230, 12723939, 19608869, 20978231 and 1 more]; TOP2A [PMID 37393350]; UNG [PMID 34998823]; VEGFA [PMID 30296409, 31162603].
ATM is affected by (+)-catechin [PMID 21882252]; (1S)-bornane-2,3-dione [PMID 26658076]; (S)-naringenin [PMID 36235125]; 17beta-estradiol [PMID 22467019, 24349563, 24481588, 25933419, 32145629, 36581016]; 17beta-hydroxy-17-methylestra-4,9,11-trien-3-one [PMID 23272087]; 2,2',4,4'-Tetrabromodiphenyl ether [PMID 26988655]; 2-(2-amino-3-methoxyphenyl)chromen-4-one [PMID 19038232]; 2-methylcholine [PMID 21179406]; 3-aminobenzamide [PMID 22226932]; 4-(N-nitrosomethylamino)-1-(3-pyridyl)butan-1-one [PMID 21882252]; 5-(hydroxymethyl)cytosine [PMID 30990028]; 5-aza-2'-deoxycytidine [PMID 17488656, 17991895, 30990028]; 5-chloro-7-iodoquinolin-8-ol [PMID 22627294]; Aflatoxin G1 [PMID 23907605]; Anthocyanins [PMID 27444805]; Arsenic [PMID 25304211]; Arsenic Trioxide [PMID 19730151, 19763917, 20471514, 28318385, 29274334, 30012499 and 1 more]; Butylbenzyl phthalate [PMID 31212022]; Butylparaben [PMID 24481588]; CCCP [PMID 29660402]; CGP 52608 [PMID 28238834]; Copper [PMID 30911355, 33271249]; Decamethylcyclopentasiloxane [PMID 27601420]; FR900359 [PMID 37730182]; FREE Fe [PMID 16959548].
ATM is affected by Gold [PMID 36057382]; Iron [PMID 16959548]; KU-55933 [PMID 16556909, 18347191, 19182866, 20053781, 21186350, 21413798 and 12 more]; L-ascorbic acid [PMID 25977998]; LY294002 [PMID 19038232]; Licochalcone B [PMID 35948134]; Lithium [PMID 19949822]; Manganese [PMID 17175027]; N(alpha)-methyl-L-tryptophan [PMID 31054353]; N,N,N',N'-tetrakis(2-pyridylmethyl)ethylenediamine [PMID 33645215]; N-acetyl-L-cysteine [PMID 15489221, 23274516, 24792323, 26451628, 31168028, 31715134]; Nicotine [PMID 23907605]; O-methyleugenol [PMID 28818686]; Resveratrol [PMID 15975956, 22029423, 23445485, 23522185, 24933654, 25533949]; T-2 toxin [PMID 20150440, 34581912]; U0126 [PMID 19038232]; Zinc deficiency [PMID 19071009]; acetylsalicylic acid [PMID 20457246]; acrolein [PMID 32699268, 34958888]; actinomycin D [PMID 31226288]; aflatoxin M1 [PMID 30928695]; all-trans-retinoic acid [PMID 23724009]; alpha-pinene [PMID 32699268]; antimycin A [PMID 33512557]; aristolochic acids [PMID 24792323].
ATM is affected by arsenite(3-) [PMID 32406909]; asbestos [PMID 17297452]; benzo[a]pyrene [PMID 17879257, 19770486, 20064835, 20713471, 21882252, 22228805 and 3 more]; benzo[a]pyrene diol epoxide I [PMID 20018196, 28593498]; bexarotene [PMID 19067706]; birabresib [PMID 33806232]; bis(2-chloroethyl) sulfide [PMID 22119920]; bis(2-ethylhexyl) phthalate [PMID 30720231]; bisphenol A [PMID 25181051, 25933419, 27208089, 27571134, 29027980, 29275510 and 7 more]; bleomycin A2 [PMID 24933654]; bortezomib [PMID 12393500]; bromoacetate [PMID 19753638]; busulfan [PMID 20933509]; butanal [PMID 26079696]; cadmium dichloride [PMID 26472689, 26525392]; caffeine [PMID 10531013, 10744722, 11507241, 12811820, 15060176, 15975956 and 10 more]; calcitriol [PMID 16002434]; camptothecin [PMID 24792648, 30720231]; cannabidiol [PMID 30096889, 31349651]; capsaicin [PMID 19502594, 22226932]; carbamate ester [PMID 19111005, 19376255]; carteolol [PMID 37120125]; casticin [PMID 29098808]; chelator [PMID 30911355]; chloroquine [PMID 18089834].
ATM is affected by chromium(6+) [PMID 25173789]; cisplatin [PMID 20145152, 21151649, 21184746, 21191146, 25450742, 26739623]; clofarabine [PMID 20933509]; copper(II) chloride [PMID 16959548]; copper(II) sulfate [PMID 19549813]; crocidolite asbestos [PMID 29523930]; curcumin [PMID 19401701, 21134073]; cyclosporin A [PMID 25562108]; daunorubicin [PMID 12656675]; deguelin [PMID 22227970]; desferrioxamine B [PMID 16959548]; diazinon [PMID 22964155]; dicoumarol [PMID 26630137]; dicrotophos [PMID 28302478]; diethyl maleate [PMID 11875189]; dihydroxyacetone [PMID 32506039]; disodium selenite [PMID 36113632]; dorsomorphin [PMID 23274516]; doxorubicin [PMID 15489221, 18347191, 21184746, 22242153, 22832221, 22927544 and 2 more]; emodin [PMID 16045814, 20855424]; endosulfan [PMID 29705383, 30090376]; erlotinib hydrochloride [PMID 29274334]; etoposide [PMID 26259609, 37451322]; fenhexamid [PMID 25461557]; flavanones [PMID 21616090].
ATM is affected by folic acid [PMID 16361273]; formaldehyde [PMID 22525295]; gadodiamide [PMID 20959327]; gallic acid [PMID 21887735, 34408198]; geneticin [PMID 15498871]; genistein [PMID 15177039, 19038232]; ginsenoside Rg1 [PMID 34783124]; hellebrigenin [PMID 24954031]; hexamethylcyclotrisiloxane [PMID 27601420]; hydrogen peroxide [PMID 18951874, 21179406, 22539617, 24933654, 25336634, 25972194 and 2 more]; hydroxyurea [PMID 31597699]; irinotecan [PMID 22898888]; iron trichloride [PMID 16959548]; isocyanates [PMID 19111005, 19283680]; isoflavones [PMID 21134073]; kaempferol [PMID 19028473]; lead diacetate [PMID 29660402]; manganese(II) chloride [PMID 17175027]; methoxsalen [PMID 23907605]; methylparaben [PMID 24481588]; mitoxantrone [PMID 22832221]; motexafin gadolinium [PMID 16357179]; myristicin [PMID 24792648]; naphthoquinone [PMID 23811387]; nitenpyram [PMID 35568224].
ATM is affected by nocodazole [PMID 31597699]; octamethylcyclotetrasiloxane [PMID 27601420]; ouabain [PMID 31436044]; oxybenzone [PMID 36581016]; ozone [PMID 27206323, 32699268]; paracetamol [PMID 21420995, 33971260]; paraquat [PMID 20883675]; paromomycin [PMID 15498871]; pectolinarigenin [PMID 37393350]; pentamidine [PMID 20144237]; pentanal [PMID 26079696]; perfluorooctane-1-sulfonic acid [PMID 32790152]; perfluorooctanoic acid [PMID 32790152]; pinostrobin [PMID 37208425]; potassium bromate [PMID 22539617]; potassium chromate [PMID 25977998]; propylparaben [PMID 24481588]; quercetin [PMID 15177039, 20596804, 23727915, 25862958, 35688186]; remdesivir [PMID 35417658]; retinoid [PMID 19067706]; rifampicin [PMID 24552687]; rotenone [PMID 18191903, 33512557]; ruxolitinib [PMID 30012499]; selinexor [PMID 37899423]; silibinin [PMID 16777994].
ATM is affected by silicon dioxide [PMID 19073995, 25351596]; silver(1+) nitrate [PMID 22831968]; simvastatin [PMID 20499237]; sodium chromate [PMID 28318385]; sodium fluoride [PMID 22525295]; sterigmatocystin [PMID 26914363]; sunitinib [PMID 31533062]; temozolomide [PMID 23522185]; testosterone [PMID 33359661]; thimerosal [PMID 27188386]; tributylstannane [PMID 36319700]; trichostatin A [PMID 24935251]; usnic acid [PMID 31715134]; valproic acid [PMID 23179753, 27188386, 29154799]; veliparib [PMID 21917757]; volatile organic compound [PMID 32699268]; vorinostat [PMID 20679231, 27188386]; wortmannin [PMID 15489221, 22119920]; zinc acetate [PMID 16357179].
ATM is in a complex with AKT1; BRCA1 [PMID 10783165]; G3BP1; IKBKG; MTOR; PARP1; PINK1; RBBP8; RORA; TP63.